Organism: Homo sapiens

Complexes listed under this subunit:
- [this subunit] x2 [PDB; PDB:9c07, PDB:9jgz, PDB:9byi, PDB:9jh1, PDB:9bsn, PDB:9bws, PDB:9c09, PDB:9dwn]

Subunit: KCNK13